Pathway figure: Summary of bacterial carotenoid biosynthesis pathways and associated genes compiled from references , , , , and
Paper: Genetic Characterization of the Carotenoid Biosynthetic Pathway in Methylobacterium extorquens AM1 and Isolation of a Colorless Mutant. Stephen J. Van Dien, et al. Appl Environ Microbiol. 2003 Dec;69(12):7563-7566. PMC310018, F1

Caption: Summary of bacterial carotenoid biosynthesis pathways and associated genes compiled from references , , , , and .
